Pathway: urea degradation
Organism: Limosilactobacillus fermentum (Lactobacillus fermentum)

Class: Nitrogen metabolism

Sub-pathway: CO(2) and NH(3) from urea (urease route)
Step 1 of 1: Urease subunit gamma, gene ureA, UniProt P26931, EC 3.5.1.5
  urea + 2 H2O + H(+) = hydrogencarbonate + 2 NH4(+) [RHEA:20557]
  Location: Cytoplasm
  Evidence for the pathway: by sequence model
Step 1 of 1: Urease subunit beta, gene ureB, UniProt P26930, EC 3.5.1.5
  urea + 2 H2O + H(+) = hydrogencarbonate + 2 NH4(+) [RHEA:20557]
  Location: Cytoplasm
  Evidence for the pathway: by sequence model
Step 1 of 1: Urease subunit alpha, gene ureC, UniProt P26929, EC 3.5.1.5
  urea + 2 H2O + H(+) = hydrogencarbonate + 2 NH4(+) [RHEA:20557]
  Cofactors: Ni cation
  Location: Cytoplasm
  Evidence for the pathway: by sequence model
